PI3K-PTEN-Akt pathway
Functions and Regulation of the PTEN Gene in Colorectal Cancer. Francesca Molinari, et al. Front Oncol. 2013;3:326. PMC3893597, F2

The PI3K-PTEN-Akt pathway. The main function of PTEN consists in the regulation of the PI3K/Akt/mTOR. In response to extracellular stimuli (e.g., presence of insulin, growth factors, chemokines), PI3K is activated by tyrosine kinase receptors or G-protein-coupled receptors and it phosphorylates PIP2 to generate PIP3 which in turn phosphorylates and activates Akt. PTEN is a lipid phosphatase that antagonizes the action of PI3K by dephosphorylating PIP3 to generate PIP2 (thus blocking the PI3K signaling cascade).
